compound 1 [PMID: 20005102]
Type: synthetic organic

Targets:
- 3-phosphoinositide dependent protein kinase 1 [PDPK1] (inhibitor, inhibition; pIC50 7.3; human; PMID 20005102)
- AKT serine/threonine kinase 1 [AKT1] (inhibitor, inhibition; pIC50 9.0; human; PMID 20005102)
- AKT serine/threonine kinase 2 [AKT2] (inhibitor, inhibition; pIC50 7.9; human; PMID 20005102)
- AKT serine/threonine kinase 3 [AKT3] (inhibitor, inhibition; pIC50 9.0; human; PMID 20005102)
- p21 (RAC1) activated kinase 1 [PAK1] (inhibitor, inhibition; pIC50 7.3; human; PMID 20005102)
- protein kinase A [PRKAR1A|PRKAR1B|PRKAR2A|PRKAR2B|PRKACA|PRKACB|PRKACG] (inhibitor, inhibition; pIC50 9.0; human; PMID 20005102)
- ribosomal protein S6 kinase B1 [RPS6KB1] (inhibitor, inhibition; pIC50 8.1; human; PMID 20005102)